Organism: Homo sapiens
Source: GPCRdb, subfamily

Members (9):
OR9A2, OR9A4, OR9G1, OR9G4, OR9G9, OR9I1, OR9K2, OR9Q1, OR9Q2

Category: Odorant family 9